proteolysis and signaling pathway of notch
Signed pathway graph from BioCarta. Organism: Homo sapiens.
Genes (5): ADAM17, DLL1, FURIN, NOTCH1, RBPJ

ADAM17 activates or gives rise to (+) NOTCH 0-0
Gamma Secretase activates or gives rise to (+) NICD 0-0; NOTCH 0-0
FURIN activates or gives rise to (+) NOTCH 0-0
NOTCH1 activates or gives rise to (+) NOTCH 0-0
NOTCH 0-0 activates or gives rise to (+) NOTCH 0-0
NOTCH/NOTCH is a complex of NOTCH 0-0
DELTA/NOTCH/NOTCH is a complex of NOTCH/NOTCH, DLL1
NEXT 0-0 is released or formed from ADAM17, DELTA/NOTCH/NOTCH
NEXT 0-0 activates or gives rise to (+) NICD 0-0
NICD 0-0 activates or gives rise to (+) NICD 0-0
DELTA/NOTCH/NOTCH(cleaved) is a complex of DELTA/NOTCH/NOTCH
NICD/CSL is a complex of RBPSUH, NICD 0-0